Trim24 limiting IFN/STAT pathway through inhibition of Rara activity
Tripartite Motif 24 (Trim24/Tif1α) Tumor Suppressor Protein Is a Novel Negative Regulator of Interferon (IFN)/Signal Transducers and Activators of Transcription (STAT) Signaling Pathway Acting through Retinoic Acid Receptor α (Rarα) Inhibition. Johan Tisserand, et al. J Biol Chem. 2011 Sep 23;286(38):33369-33379. PMC3190892, FIGURE 5

Model of Trim24 limiting IFN/STAT pathway through inhibition of Rara activity. RXR, retinoid X receptor.

Automatic matches of the figure's words to Homo sapiens gene names (unchecked): IFNA1, STAT5A, JAK1, TRIM24, STAT5B, STAT4, STAT6, STAT1, JAK2, RARB, STAT2, TYK2, RARA, STAT3, RARG, JAK3
